# RSKL family
Class: enzyme

Members:
- ribosomal protein S6 kinase C1: RPS6KC1 (ribosomal protein S6 kinase C1)
- ribosomal protein S6 kinase like 1: RPS6KL1 (ribosomal protein S6 kinase like 1)